Relations of Homo sapiens ZBTB33 in Comparative Toxicogenomics Database, through Pathway Commons
Gene-to-gene relations here were derived automatically, often by joining two papers through a shared chemical. They need not mean that one gene acts on the other.

ZBTB33 has its expression controlled by PPARA [PMID 19710929].
ZBTB33 is affected by 2,3,7,8-tetrachlorodibenzodioxine [PMID 21296121, 21570461, 22298810, 33387578]; 2-methylcholine [PMID 21179406]; Arsenic Trioxide [PMID 26046465]; CGP 52608 [PMID 28238834]; Silver [PMID 26014281]; aflatoxin B1 [PMID 27153756]; aristolochic acid A [PMID 33212167]; benzo[a]pyrene [PMID 27901495]; benzo[a]pyrene diol epoxide I [PMID 26238291]; coumarin [PMID 35688186]; cyclosporin A [PMID 27989131]; deoxynivalenol [PMID 31863870, 35307453]; doxorubicin [PMID 29803840]; ethanol [PMID 29432896]; paracetamol [PMID 21420995]; pirinixic acid [PMID 19710929]; trichostatin A [PMID 28542535]; urethane [PMID 28818685]; valproic acid [PMID 15901671, 23179753, 25979313, 27188386].
ZBTB33 is in a complex with RORA.